microRNA: mmu-miR-490-3p
Species: Mus musculus
Database: miRTarBase
Content: experimentally tested microRNA to target interactions; genes are those of the organism named

Repressed targets with strong evidence (1):
- Nanog (Nanog homeobox): Luciferase reporter assay, qRT-PCR (site AAGUCAGGGCAAAGC CAG , AAGUCAGGGCAAAGGGUCCAAC); PMID 24098361

Weak evidence from HITS-CLIP, PMID 21258322 (10):
Scn2b, Mcc, Tmx4, Zfp689, Asxl2, Ccdc157, Dqx1, Rasal2, Lars2, C2cd2l

Weak evidence from HITS-CLIP, PMID 25083871 (5):
- 4930563E22Rik (RIKEN cDNA 4930563E22 gene)
- Cd63 (CD63 antigen)
- Cops2 (COP9 signalosome subunit 2)
- Cops7b (COP9 signalosome subunit 7B)
- Ncoa7 (nuclear receptor coactivator 7)
